Set: ABC_SUPERFAMILY_PDR_SUBFAMILY
Species: Arabidopsis thaliana
Database: PlantGSEA
Description: ABC Superfamily ,PDR subfamily
Collection: other

Genes (11):
- ABCG29 (pleiotropic drug resistance 1)
- ABCG31 (pleiotropic drug resistance 3)
- ABCG32 (pleiotropic drug resistance 4)
- ABCG33 (pleiotropic drug resistance 5)
- ABCG34 (pleiotropic drug resistance 6)
- ABCG35 (pleiotropic drug resistance 7)
- ABCG37 (pleiotropic drug resistance 9)
- ABCG39 (pleiotropic drug resistance 11)
- ABCG40 (pleiotropic drug resistance 12)
- AT1G61020 (tRNA-Arg)
- PEN3
